Paper: PMC8508785
Pathway figure: Synthesis and In Silico Docking of New Pyrazolo[4,3-e]pyrido[1,2-a]pyrimidine-based Cytotoxic Agents
